Organism: Escherichia coli K-12
EC: 4.4.1.21

Function
Involved in catalytic activity. Involved in the synthesis of autoinducer 2 (AI-2) which is secreted by bacteria and is used to communicate both the cell density and the metabolic potential of the environment. The regulation of gene expression in response to changes in cell density is called quorum sensing. Catalyzes the transformation of S-ribosylhomocysteine (RHC) to homocysteine (HC) and 4,5- dihydroxy-2,3-pentadione (DPD).

Reactions catalysed
 S-ribosyl-L-homocysteine => Homocysteine + autoinducer 2
 S-ribosyl-L-homocysteine => 4,5-Dihydroxy-2,3-pentanedione + Homocysteine
 => Homocysteine + autoinducer 2

Enzyme or complex:  S-ribosylhomocysteine lyase (S-ribosylhomocysteine lyase, luxS, UniProt P45578)